D-Glucuronate 1-phosphate
KEGG compound C05385
Also called: 1-Phospho-alpha-D-glucuronate

Properties:
* Formula: C6H11O10P
* Exact mass: 274.0090
* Mol weight: 274.12

Reactions:
* UTP + D-Glucuronate 1-phosphate <=> Diphosphate + UDP-glucuronate (R01381, EC 2.7.7.44, 2.7.7.64)
* ATP + D-Glucuronate <=> ADP + D-Glucuronate 1-phosphate (R01476, EC 2.7.1.43)

Pathways:
* Pentose and glucuronate interconversions (map00040)
* Ascorbate and aldarate metabolism (map00053)
* Amino sugar and nucleotide sugar metabolism (map00520)
* Metabolic pathways (map01100)
* Microbial metabolism in diverse environments (map01120)
* Biosynthesis of nucleotide sugars (map01250)

Modules:
* UDP-GlcA biosynthesis, myo-inositol => GlcA => UDP-GlcA (M00994)

Cross-references:
* PubChem: 7759
* ChEBI: 16787 28547
* J-GLOBAL: J294.575D
